DSD1 (SGD:S000003164)
Organism: Saccharomyces cerevisiae S288C
Type: Gene Ontology causal activity model

Annotated activities:
- DSD1 has D-serine ammonia-lyase activity [PMID 17869212]
- DSD1 acts in D-serine catabolic process [PMID 17937657]
- DSD1 has zinc ion binding [PMID 30358795]
Other statements:
- DSD1 has no recorded location [GO_REF:0000015]